MNXR149949: Delta(7)-sterol 5(6)-desaturase

Reaction: episterol (MNXM1370094) + 2 a reduced b-type cytochrome (MNXM726611) + O2 (MNXM735438) = 5-dehydroepisterol (MNXM1370323) + 2 an oxidized b-type cytochrome (MNXM726594) + 2 H2O (WATER)
Not balanced or not checked.
Compounds:
- episterol (MNXM1370094; chebi:23929), C28H46O, charge 0, SMILES C=C(CC[C@@H](C)[C@H]1CC[C@H]2C3=CC[C@H]4C[C@@H](O)CC[C@]4(C)[C@H]3CC[C@]12C)C(C)C
- a reduced b-type cytochrome (MNXM726611; metacycM:Cytochromes-B-Reduced), C34H30FeN4O4*, charge -2, SMILES [*][Fe-2]123N4C5=CC6=[N+]1C(=CC1=C(C=C)C(C)=C(C=C7C(C)=C(CCC(=O)[O-])C(=[N+]72)C=C4C(CCC(=O)[O-])=C5C)N13)C(C)=C6C=C
- O2 (MNXM735438; chebi:15379), O2, charge 0, SMILES O=O
- 5-dehydroepisterol (MNXM1370323; chebi:52972), C28H44O, charge 0, SMILES C=C(CC[C@@H](C)[C@H]1CC[C@H]2C3=CC=C4C[C@@H](O)CC[C@]4(C)[C@H]3CC[C@]12C)C(C)C
- an oxidized b-type cytochrome (MNXM726594; metacycM:Cytochromes-B-Oxidized), C34H30FeN4O4*, charge -1, SMILES [*][Fe-]123N4C5=CC6=[N+]1C(=CC1=C(C=C)C(C)=C(C=C7C(C)=C(CCC(=O)[O-])C(=[N+]72)C=C4C(CCC(=O)[O-])=C5C)N13)C(C)=C6C=C
- H2O (WATER; mnx:WATER), H2O, charge 0, SMILES [H]O[H]
EC numbers: 1.14.19.20 (Delta(7)-sterol 5(6)-desaturase)

The same reaction in each source database:
- MetaCyc RXN3O-218: episterol + dioxygen + 2 a ferrocytochrome b5 + 2 H+ => ergosta-5,7,24(28)-trien-3beta-ol + 2 H2O + 2 a ferricytochrome b5
